Carotenoid biosynthesis (SABIO-RK pathway)

1. O2 + Reduced acceptor + Neurosporene <-> 2 H2O + Acceptor + Lycopene
2. H2O + Neurosporene <-> 1-Hydroxyneurosporene
   carotenoid 1,2-hydratase (EC 4.2.1.131): Rhodobacter capsulatus crtC (P17058); Rubrivivax gelatinosus crtC (P95619)
3. beta-Carotene <-> Echinenone
4. delta-Carotene <-> alpha-Carotene
5. delta-Carotene <-> Lycopene
6. Prephytoene diphosphate <-> Diphosphate + Phytoene
   phytoene synthase (EC 2.5.1.32): Capsicum annuum PSY1 (P37272)
   cofactors: Mn2+
7. H+ + NADPH + O2 + Zeaxanthin <-> H2O + NADP+ + Antheraxanthin
8. H2O + Spheroidene <-> Hydroxyspheroidene
   carotenoid 1,2-hydratase (EC 4.2.1.131): Rubrivivax gelatinosus crtC (P95619)
9. Lycopene <-> gamma-Carotene
10. H2O + Lycopene <-> 1-Hydroxylycopene
   carotenoid 1,2-hydratase (EC 4.2.1.131): Rhodobacter capsulatus crtC (P17058); Rubrivivax gelatinosus
11. H+ + NADPH + O2 + Antheraxanthin <-> H2O + NADP+ + Violaxanthin
12. Antheraxanthin <-> Capsanthin
13. Violaxanthin <-> Neoxanthin
14. Violaxanthin <-> 9-cis-Violaxanthin
15. Violaxanthin <-> Capsorubin
16. Neoxanthin <-> 9'-cis-Neoxanthin
17. O2 + 9-cis-Violaxanthin <-> Xanthoxin + C25-Epoxy-apo-aldehyde
18. 9'-cis-Neoxanthin <-> 9-cis-Violaxanthin
19. O2 + 9'-cis-Neoxanthin <-> Xanthoxin + C25-Allenic-apo-aldehyde
20. Xanthoxin <-> Xanthoxic acid
21. NAD+ + Xanthoxin <-> NADH + H+ + Abscisic aldehyde
   xanthoxin dehydrogenase (EC 1.1.1.288): Arabidopsis thaliana ABA2 (Q9C826)
22. Xanthoxic acid <-> Abscisate
23. Abscisic aldehyde <-> Abscisic alcohol
24. H2O + O2 + Abscisic aldehyde <-> H2O2 + Abscisate
   abscisic-aldehyde oxidase (EC 1.2.3.14): Arabidopsis thaliana AAO3 (Q7G9P4)
25. Abscisate <-> Abscisic alcohol
26. H+ + NADPH + O2 + Abscisate <-> H2O + NADP+ + 8'-Hydroxyabscisate
   (+)-abscisic acid 8'-hydroxylase (EC 1.14.14.137): Arabidopsis thaliana CYP707A3 (Q9FH76)